# CASZ1
Organism: Homo sapiens
Identifier: Q86V15
Protein name: Zinc finger protein castor homolog 1

Regulation collected from pathway and interaction resources:
CTCF (Transcriptional repressor CTCF) regulates transcription of CASZ1 [PAZAR, ReMap, DoRothEA confidence B; PMID 21795385]
SMARCA4 (SWI/SNF-related matrix-associated actin-dependent regulator of chromatin subfamily A member 4) regulates transcription of CASZ1 [PAZAR; PMID 19505939]
TP53 (Cellular tumor antigen p53) regulates transcription of CASZ1 [PAZAR, ReMap, DoRothEA confidence B; PMID 21394211]
hsa-miR-151a-5p targets the mRNA of CASZ1 [miRTarBase; PMID 22928040]

Intercellular roles and location: intracellular